Relations of Homo sapiens ZNF56P in Comparative Toxicogenomics Database, through Pathway Commons

ZNF56P is affected by acrylamide [PMID 32763439].